Organism: Homo sapiens
Modification: dephosphorylation

Substrates and sites (the sources may list a subunit or partner of the modifying enzyme):
- KMT5A: Ser100 [DEPOD, SIGNOR; PMID 20966048]
- MAPK6: Ser684 [SIGNOR; PMID 20236090]; Ser688 [SIGNOR; PMID 20236090]; Thr698 [DEPOD, SIGNOR; PMID 20236090]; Ser705 [SIGNOR; PMID 20236090]
- SIRT2: Ser368 [DEPOD, SIGNOR; PMID 12697818, 17488717]
- SKP2: Ser64 [DEPOD, SIGNOR; PMID 18239684]
- TP53: Ser315 [DEPOD, HPRD, SIGNOR; PMID 10644693]
- USP9X: Ser2547 [SIGNOR; PMID 32152317]

Enzyme: CDC14B
Protein name: Dual specificity protein phosphatase CDC14B